Curated chemical-gene interactions, Comparative Toxicogenomics Database
Organism: Rattus norvegicus

The compound results in increased expression of protein:
- Ptgs2, Star (PMID 22476691)

Effects on cell and tissue processes:
- the compound results in decreased 17-beta-hydroxysteroid dehydrogenase (NADP+) activity, in Testis, Leydig Cells (PMID 22476691)
- Dimethoate promotes the reaction [the compound results in decreased 17-beta-hydroxysteroid dehydrogenase (NADP+) activity], in Testis, Leydig Cells (PMID 22476691)
- the compound affects arachidonic acid metabolic process, in Testis, Leydig Cells, Mitochondria (PMID 22476691)
- Dimethoate affects the reaction [the compound affects arachidonic acid metabolic process], in Testis, Leydig Cells, Mitochondria (PMID 22476691)
- the compound inhibits the reaction [Dimethoate results in decreased cholesterol biosynthetic process], in Testis, Leydig Cells, Mitochondria (PMID 22476691)
- [[Dietary Sucrose co-treated with lard] affects linoleic acid metabolic process] which results in decreased abundance of the compound, in Serum (PMID 32581811)
- nuciferine inhibits the reaction [[[Dietary Sucrose co-treated with lard] affects linoleic acid metabolic process] which results in decreased abundance of the compound], in Serum (PMID 32581811)
- the compound results in increased lipid catabolic process, in Testis, Leydig Cells, Mitochondria (PMID 22476691)
- Dimethoate promotes the reaction [the compound results in increased lipid catabolic process], in Testis, Leydig Cells, Mitochondria (PMID 22476691)
- the compound results in increased prostaglandin biosynthetic process, in Testis, Leydig Cells (PMID 22476691)
- [lard affects regulation of fatty acid metabolic process] which results in increased abundance of the compound, in Mammary Glands, Animal (PMID 26115784)
- the compound results in decreased steroid delta-isomerase activity, in Testis, Leydig Cells (PMID 22476691)
- Dimethoate promotes the reaction [the compound results in decreased steroid delta-isomerase activity], in Testis, Leydig Cells (PMID 22476691)
- the compound inhibits the reaction [Dimethoate results in decreased testosterone biosynthetic process], in Testis, Leydig Cells (PMID 22476691)
- [Tunicamycin affects unsaturated fatty acid biosynthetic process] which results in decreased abundance of the compound, in Liver (PMID 29027487)
- ursodoxicoltaurine inhibits the reaction [[Tunicamycin affects unsaturated fatty acid biosynthetic process] which results in decreased abundance of the compound], in Liver (PMID 29027487)

Compound: 8,11,14-Eicosatrienoic Acid (MeSH D015126)
